Ortholog: polyribonucleotide nucleotidyltransferase
KEGG ortholog K00962
Symbol: pnp, PNPT1
EC: 2.7.7.8

Pathways
- RNA degradation (map03018)
- Homologous recombination (map03440)

Diseases
- Spinocerebellar ataxia (SCA) (H00063)
- Deafness, autosomal recessive (H00605)
- Combined oxidative phosphorylation deficiency (H00891)

Functional classification
- KEGG Orthology (KO) > Brite Hierarchies > Protein families: genetic information processing > Messenger RNA biogenesis
- KEGG Orthology (KO) > Brite Hierarchies > Protein families: genetic information processing > Transfer RNA biogenesis
- Enzymes > 2. Transferases > 2.7  Transferring phosphorus-containing groups > 2.7.7  Nucleotidyltransferases > 2.7.7.8  polyribonucleotide nucleotidyltransferase
- Messenger RNA biogenesis > Prokaryotic type > Bacterial mRNA degradation factors > RNA degradosome components > Other RNA degradosome components
- Transfer RNA biogenesis > Prokaryotic type > tRNA degradation factors

Genes in model organisms
- Homo sapiens (human): PNPT1
- Mus musculus (house mouse): Pnpt1
- Drosophila melanogaster (fruit fly): PNPase
- Caenorhabditis elegans (nematode): BE0003N10.1
- Arabidopsis thaliana (thale cress): RIF10, AT5G14580
- Escherichia coli K-12 MG1655: pnp
- Bacillus subtilis subsp. subtilis 168: pnpA
- Rattus norvegicus (rat): Pnpt1
- Danio rerio (zebrafish): pnpt1
- Oryza sativa japonica (Japanese rice): PNP2, PNP1
- Mycobacterium tuberculosis H37Rv: gpsI
- Pseudomonas aeruginosa PAO1: pnp
- Synechocystis sp. PCC 6803: pnp

Cross-references
- COG: COG1185
- GO: 0004654

References
- Carpousis AJ. The RNA degradosome of Escherichia coli: an mRNA-degrading machine assembled on RNase E. Annu Rev Microbiol 61:71-87 (2007) doi:10.1146/annurev.micro.61.080706.093440
- Marcaida MJ et al. The RNA degradosome: life in the fast lane of adaptive molecular evolution. Trends Biochem Sci 31:359-65 (2006) doi:10.1016/j.tibs.2006.05.005
- Portnoy V et al. Analysis of the human polynucleotide phosphorylase (PNPase) reveals differences in RNA binding and response to phosphate compared to its bacterial and chloroplast counterparts. RNA 14:297-309 (2008) doi:10.1261/rna.698108
